One subsystem of Curated model of A. baumannii ATCC 19606 (BioModels MODEL2406250008), a genome-scale metabolic model of Acinetobacter baumannii ATCC 19606 = CIP 70.34 = JCM 6841: 10 reactions and 12 genes.

1. Urea:carbon-dioxide ligase (ADP-forming), EC 6.3.4.6
   ATP + Urea + HCO3- → ADP + Orthophosphate + Urea-1-carboxylate  (cytoplasm)
   Genes: PROKKA_03612

2. proline racemase, EC 5.1.1.4
   L-Proline ⇌ D-Proline  (cytoplasm)
   Genes: PROKKA_03656

3. trans-4-Hydroxy-L-proline:NAD+ 5-oxidoreductase, EC 1.5.1.2
   Hydroxyproline + NAD+ → L-1-Pyrroline-3-hydroxy-5-carboxylate + NADH + H+  (cytoplasm)
   Genes: PROKKA_03490 or PROKKA_00532

4. L-1-pyrroline-3-hydroxy-5-carboxylate:NAD+ oxidoreductase, EC 1.2.1.88
   L-1-Pyrroline-3-hydroxy-5-carboxylate + NAD+ + H2O → L-erythro-4-Hydroxyglutamate + NADH + H+  (cytoplasm)
   Genes: PROKKA_03130

5. L-erythro-4-hydroxyglutamate:2-oxoglutarate aminotransferase, EC 2.6.1.1, 2.6.1.23
   L-erythro-4-Hydroxyglutamate + 2-Oxoglutarate → (4R)-4-Hydroxy-2-oxoglutarate + L-Glutamate  (cytoplasm)
   Genes: PROKKA_02062

6. 4-hydroxy-2-oxoglutarate glyoxylate-lyase (pyruvate-forming), EC 4.1.3.16
   (4R)-4-Hydroxy-2-oxoglutarate ⇌ Pyruvate + Glyoxylate  (cytoplasm)
   Genes: PROKKA_00632

7. L-1-pyrroline-3-hydroxy-5-carboxylate:NADP+ oxidoreductase, EC 1.2.1.88
   L-1-Pyrroline-3-hydroxy-5-carboxylate + NADP+ + H2O → L-erythro-4-Hydroxyglutamate + NADPH + H+  (cytoplasm)
   Genes: PROKKA_03130

8. trans-4-Hydroxy-L-proline:NADP+ 5-oxidoreductase, EC 1.5.1.2
   Hydroxyproline + NADP+ → L-1-Pyrroline-3-hydroxy-5-carboxylate + NADPH + H+  (cytoplasm)
   Genes: PROKKA_03490 or PROKKA_00532

9. N4-Acetylaminobutanal:NAD+ oxidoreductase, EC 1.2.1.3
   N4-Acetylaminobutanal + NAD+ + H2O ⇌ 4-Acetamidobutanoate + NADH + H+  (cytoplasm)
   Genes: PROKKA_03701 or PROKKA_02119 or PROKKA_02541 or PROKKA_00219

10. gamma-L-Glutamylputrescine + H2O + Oxygen REVERSIBLE_RXN_SIGN gamma-Glutamyl-gamma-aminobutyraldehyde + Ammonia + Hydrogen peroxide gamma-L-Glutamylputrescine + H2O + Oxygen, EC 1.4.3.-
   H2O + Oxygen + gamma-L-Glutamylputrescine ⇌ Ammonia + Hydrogen peroxide + gamma-Glutamyl-gamma-aminobutyraldehyde  (cytoplasm)
   Genes: PROKKA_03307

Subsystem: Arginine and proline metabolism; rn01100 Metabolic pathways